# microRNA 186
KEGG ortholog K17182
Symbol: MIR186

## Functional classification
* KEGG Orthology (KO) > Brite Hierarchies > Protein families: signaling and cellular processes > Exosome
* KEGG Orthology (KO) > Brite Hierarchies > RNA family > Non-coding RNAs
* Exosome > Exosomal RNA > Exosomal RNA of renal carcinoma cells
* Non-coding RNAs > Other eukaryotic RNA > Micro RNA

## Genes in model organisms
* Homo sapiens (human): MIR186
* Mus musculus (house mouse): Mir186
* Rattus norvegicus (rat): Mir186

## References
* Li H et al. PTTG1 promotes migration and invasion of human non-small cell lung cancer cells and is modulated by miR-186. Carcinogenesis 34:2145-55 (2013) PMID:23671127
